A drug

Properties
- Formula: C22H36O5
- Exact mass: 380.2563
- Mol weight: 380.52

Efficacy
- Oxytocic

Targets
- PTGFR

Pathways of the targets
- Neuroactive ligand-receptor interaction (hsa04080)

Name of this drug: Prostalene (USAN)
KEGG drug D05642
Also called: Synchrocept (TN)

Classification
- Target-based classification of drugs > G Protein-coupled receptors > Rhodopsin family > Prostaglandin > PTGFR

Comment
- Prostaglandin F2 alpha analogue

Cross-references
- CAS: 54120-61-5
- PubChem: 47207304
- LigandBox: D05642
